Curated chemical-gene interactions, Comparative Toxicogenomics Database (part 4 of 5)
Organism: Homo sapiens

- [the compound binds to Copper] which results in increased expression of NNMT mRNA (PMID 20971185)
- [the compound binds to Copper] which results in decreased expression of NOG mRNA (PMID 20971185)
- [the compound binds to Copper] which results in increased expression of NOL3 mRNA (PMID 20971185)
- [the compound binds to Copper] which results in decreased expression of NOP56 mRNA (PMID 20971185)
- [the compound binds to Copper] which results in increased expression of NPC1 mRNA (PMID 20971185)
- [the compound binds to Copper] which results in increased expression of NPC2 mRNA (PMID 20971185)
- [the compound binds to Copper] which results in decreased expression of NPNT mRNA (PMID 20971185)
- [the compound binds to Copper] which results in decreased expression of NPR3 mRNA (PMID 20971185)
- [the compound binds to Copper] which results in increased expression of NR1D2 mRNA (PMID 20971185)
- [the compound binds to Copper] which results in increased expression of NR1H4 mRNA (PMID 20971185)
- [the compound binds to Copper] which results in decreased expression of NR2F1 mRNA (PMID 20971185)
- [the compound binds to Copper] which results in decreased expression of NRGN mRNA (PMID 20971185)
- [the compound binds to Copper] which results in increased expression of NRP1 mRNA (PMID 20971185)
- [the compound binds to Copper] which results in decreased expression of NSD2 mRNA (PMID 20971185)
- [the compound binds to Copper] which results in decreased expression of NT5DC2 mRNA (PMID 20971185)
- [the compound binds to Copper] which results in decreased expression of NTHL1 mRNA (PMID 20971185)
- [the compound binds to Copper] which results in decreased expression of NTS mRNA (PMID 20971185)
- [the compound binds to Copper] which results in decreased expression of NUCKS1 mRNA (PMID 20971185)
- [the compound binds to Copper] which results in decreased expression of NUDT19 mRNA (PMID 20971185)
- [the compound binds to Copper] which results in decreased expression of NUDT21 mRNA (PMID 20971185)
- [the compound binds to Copper] which results in decreased expression of NUP214 mRNA (PMID 20971185)
- [the compound binds to Copper] which results in increased expression of NUP58 mRNA (PMID 20971185)
- [the compound binds to Copper] which results in decreased expression of NUP93 mRNA (PMID 20971185)
- [the compound binds to Copper] which results in increased expression of NUPR1 mRNA (PMID 20971185)
- [the compound binds to Copper] which results in decreased expression of NUSAP1 mRNA (PMID 20971185)
- [the compound binds to Copper] which results in decreased expression of OAS3 mRNA (PMID 20971185)
- [the compound binds to Copper] which results in decreased expression of OBSL1 mRNA (PMID 20971185)
- [the compound binds to Copper] which results in increased expression of OCLN mRNA (PMID 20971185)
- [the compound binds to Copper] which results in increased expression of OGA mRNA (PMID 20971185)
- [the compound binds to Copper] which results in decreased expression of OGFRL1 mRNA (PMID 20971185)
- [the compound binds to Copper] which results in increased expression of OLAH mRNA (PMID 20971185)
- [the compound binds to Copper] which results in increased expression of OPTN mRNA (PMID 20971185)
- [the compound binds to Copper] which results in decreased expression of ORC1 mRNA (PMID 20971185)
- [the compound binds to Copper] which results in increased expression of OSCAR mRNA (PMID 20971185)
- [the compound binds to Copper] which results in increased expression of OSER1 mRNA (PMID 20971185)
- [the compound binds to Copper] which results in increased expression of OSGIN1 mRNA (PMID 20971185)
- [the compound binds to Copper] which results in decreased expression of OSR2 mRNA (PMID 20971185)
- [the compound binds to Copper] which results in increased expression of OTUD1 mRNA (PMID 20971185)
- [the compound binds to Copper] which results in decreased expression of OTULINL mRNA (PMID 20971185)
- [the compound binds to Copper] which results in decreased expression of P2RX5 mRNA (PMID 20971185)
- [the compound binds to Copper] which results in increased expression of PABPC1L mRNA (PMID 20971185)
- [the compound binds to Copper] which results in decreased expression of PACSIN3 mRNA (PMID 20971185)
- [the compound binds to Copper] which results in increased expression of PAG1 mRNA (PMID 20971185)
- [the compound binds to Copper] which results in decreased expression of PAGR1 mRNA (PMID 20971185)
- [the compound binds to Copper] which results in decreased expression of PAIP1 mRNA (PMID 20971185)
- [the compound binds to Copper] which results in decreased expression of PAK1 mRNA (PMID 20971185)
- [the compound binds to Copper] which results in increased expression of PALLD mRNA (PMID 20971185)
- [the compound binds to Copper] which results in decreased expression of PALMD mRNA (PMID 20971185)
- [the compound binds to Copper] which results in increased expression of PANX2 mRNA (PMID 20971185)
- [the compound binds to Copper] which results in increased expression of PAPPA2 mRNA (PMID 20971185)
- [the compound binds to Copper] which results in decreased expression of PAPSS2 mRNA (PMID 20971185)
- [the compound binds to Copper] which results in increased expression of PARD6B mRNA (PMID 20971185)
- [the compound binds to Copper] which results in decreased expression of PARP1 mRNA (PMID 20971185)
- [the compound binds to Copper] which results in increased cleavage of PARP1 protein (PMID 20971185)
- [the compound binds to Copper] which results in decreased expression of PATZ1 mRNA (PMID 20971185)
- [the compound binds to Copper] which results in decreased expression of PAXIP1 mRNA (PMID 20971185)
- [the compound binds to Copper] which results in decreased expression of PBK mRNA (PMID 20971185)
- [the compound binds to Copper] which results in decreased expression of PBX1 mRNA (PMID 20971185)
- [the compound binds to Copper] which results in decreased expression of PCDH18 mRNA (PMID 20971185)
- [the compound binds to Copper] which results in increased expression of PCDH7 mRNA (PMID 20971185)
- [the compound binds to Copper] which results in increased expression of PCK2 mRNA (PMID 20971185)
- [the compound binds to Copper] which results in decreased expression of PCLAF mRNA (PMID 20971185)
- [the compound binds to Copper] which results in decreased expression of PCNA mRNA (PMID 20971185)
- [the compound binds to Copper] which results in decreased expression of PCSK9 mRNA (PMID 20971185)
- [the compound binds to Copper] which results in decreased expression of PDE3B mRNA (PMID 20971185)
- [the compound binds to Copper] which results in increased expression of PDE5A mRNA (PMID 20971185)
- [the compound binds to Copper] which results in increased expression of PDGFA mRNA (PMID 20971185)
- [the compound binds to Copper] which results in increased expression of PDGFC mRNA (PMID 20971185)
- [the compound binds to Copper] which results in decreased expression of PDGFRA mRNA (PMID 20971185)
- [the compound binds to Copper] which results in increased expression of PDP1 mRNA (PMID 20971185)
- [the compound binds to Copper] which results in decreased expression of PDSS1 mRNA (PMID 20971185)
- [the compound binds to Copper] which results in decreased expression of PEBP1 mRNA (PMID 20971185)
- [the compound binds to Copper] which results in increased expression of PECR mRNA (PMID 20971185)
- [the compound binds to Copper] which results in decreased expression of PFAS mRNA (PMID 20971185)
- [the compound binds to Copper] which results in increased expression of PGM3 mRNA (PMID 20971185)
- [the compound binds to Copper] which results in decreased expression of PGP mRNA (PMID 20971185)
- [the compound binds to Copper] which results in decreased expression of PHACTR3 mRNA (PMID 20971185)
- [the compound binds to Copper] which results in decreased expression of PHB1 mRNA (PMID 20971185)
- [the compound binds to Copper] which results in increased expression of PHEX mRNA (PMID 20971185)
- [the compound binds to Copper] which results in increased expression of PHF1 mRNA (PMID 20971185)
- [the compound binds to Copper] which results in decreased expression of PHF10 mRNA (PMID 20971185)
- [the compound binds to Copper] which results in increased expression of PHF11 mRNA (PMID 20971185)
- [the compound binds to Copper] which results in decreased expression of PHF19 mRNA (PMID 20971185)
- [the compound binds to Copper] which results in increased expression of PI3 mRNA (PMID 20971185)
- [the compound binds to Copper] which results in increased expression of PIGA mRNA (PMID 20971185)
- [the compound binds to Copper] which results in decreased expression of PIGU mRNA (PMID 20971185)
- [the compound binds to Copper] which results in decreased expression of PIGX mRNA (PMID 20971185)
- [the compound binds to Copper] which results in decreased expression of PIMREG mRNA (PMID 20971185)
- [the compound binds to Copper] which results in increased expression of PIR mRNA (PMID 20971185)
- [the compound binds to Copper] which results in increased expression of PITPNM3 mRNA (PMID 20971185)
- [the compound binds to Copper] which results in increased expression of PIWIL4 mRNA (PMID 20971185)
- [the compound binds to Copper] which results in decreased expression of PKDCC mRNA (PMID 20971185)
- [the compound binds to Copper] which results in decreased expression of PLA2G7 mRNA (PMID 20971185)
- [the compound binds to Copper] which results in increased expression of PLAC8L1 mRNA (PMID 20971185)
- [the compound binds to Copper] which results in decreased expression of PLCL2 mRNA (PMID 20971185)
- [the compound binds to Copper] which results in increased expression of PLCXD2 mRNA (PMID 20971185)
- [the compound binds to Copper] which results in decreased expression of PLCXD3 mRNA (PMID 20971185)
- [the compound binds to Copper] which results in decreased expression of PLEKHG3 mRNA (PMID 20971185)
- [the compound binds to Copper] which results in increased expression of PLIN2 mRNA (PMID 20971185)
- [the compound binds to Copper] which results in increased expression of PLIN4 mRNA (PMID 20971185)
- [the compound binds to Copper] which results in decreased expression of PLK1 mRNA (PMID 20971185)
- [the compound binds to Copper] which results in increased expression of PLOD2 mRNA (PMID 20971185)
- [the compound binds to Copper] which results in increased expression of PLPP5 mRNA (PMID 20971185)
- [the compound binds to Copper] which results in decreased expression of PLPPR5 mRNA (PMID 20971185)
- [the compound binds to Copper] which results in increased expression of PLSCR4 mRNA (PMID 20971185)
- [the compound binds to Copper] which results in decreased expression of PM20D2 mRNA (PMID 20971185)
- [the compound binds to Copper] which results in decreased expression of PNPLA4 mRNA (PMID 20971185)
- [the compound binds to Copper] which results in increased expression of PNPLA8 mRNA (PMID 20971185)
- [the compound binds to Copper] which results in decreased expression of PNPO mRNA (PMID 20971185)
- [the compound binds to Copper] which results in decreased expression of POGLUT2 mRNA (PMID 20971185)
- [the compound binds to Copper] which results in decreased expression of POGLUT3 mRNA (PMID 20971185)
- [the compound binds to Copper] which results in decreased expression of POLA1 mRNA (PMID 20971185)
- [the compound binds to Copper] which results in decreased expression of POLA2 mRNA (PMID 20971185)
- [the compound binds to Copper] which results in decreased expression of POLD1 mRNA (PMID 20971185)
- [the compound binds to Copper] which results in decreased expression of POLD3 mRNA (PMID 20971185)
- [the compound binds to Copper] which results in decreased expression of POLE2 mRNA (PMID 20971185)
- [the compound binds to Copper] which results in decreased expression of POLR1G mRNA (PMID 20971185)
- [the compound binds to Copper] which results in decreased expression of POLR3K mRNA (PMID 20971185)
- [the compound binds to Copper] which results in decreased expression of POP1 mRNA (PMID 20971185)
- [the compound binds to Copper] which results in increased expression of POR mRNA (PMID 20971185)
- [the compound binds to Copper] which results in decreased expression of POU3F2 mRNA (PMID 20971185)
- [the compound binds to Copper] which results in decreased expression of PPAN mRNA (PMID 20971185)
- [the compound binds to Copper] which results in decreased expression of PPARGC1B mRNA (PMID 20971185)
- [the compound binds to Copper] which results in decreased expression of PPIA mRNA (PMID 20971185)
- [the compound binds to Copper] which results in decreased expression of PPM1H mRNA (PMID 20971185)
- [the compound binds to Copper] which results in increased expression of PPP1R15A mRNA (PMID 20971185)
- [the compound binds to Copper] which results in increased expression of PPP1R18 mRNA (PMID 20971185)
- [the compound binds to Copper] which results in increased expression of PPP1R3B mRNA (PMID 20971185)
- [the compound binds to Copper] which results in increased expression of PPP2R2D mRNA (PMID 20971185)
- [the compound binds to Copper] which results in increased expression of PPP2R5B mRNA (PMID 20971185)
- [the compound binds to Copper] which results in increased expression of PRAF2 mRNA (PMID 20971185)
- [the compound binds to Copper] which results in decreased expression of PRC1 mRNA (PMID 20971185)
- [the compound binds to Copper] which results in increased expression of PREPL mRNA (PMID 20971185)
- [the compound binds to Copper] which results in decreased expression of PRIM1 mRNA (PMID 20971185)
- [the compound binds to Copper] which results in increased expression of PRKAB2 mRNA (PMID 20971185)
- [the compound binds to Copper] which results in decreased expression of PRKAR2B mRNA (PMID 20971185)
- [the compound binds to Copper] which results in decreased expression of PRKX mRNA (PMID 20971185)
- [the compound binds to Copper] which results in decreased expression of PRMT7 mRNA (PMID 20971185)
- [the compound binds to Copper] which results in increased expression of PROM1 mRNA (PMID 20971185)
- [the compound binds to Copper] which results in increased expression of PRPH mRNA (PMID 20971185)
- [the compound binds to Copper] which results in decreased expression of PRR16 mRNA (PMID 20971185)
- [the compound binds to Copper] which results in decreased expression of PRR5 mRNA (PMID 20971185)
- [the compound binds to Copper] which results in decreased expression of PRRG4 mRNA (PMID 20971185)
- [the compound binds to Copper] which results in increased expression of PRSS23 mRNA (PMID 20971185)
- [the compound binds to Copper] which results in decreased expression of PRXL2B mRNA (PMID 20971185)
- [the compound binds to Copper] which results in increased expression of PSMD7 mRNA (PMID 20971185)
- [the compound binds to Copper] which results in decreased expression of PSRC1 mRNA (PMID 20971185)
- [the compound binds to Copper] which results in decreased expression of PTBP1 mRNA (PMID 20971185)
- [the compound binds to Copper] which results in decreased expression of PTGER2 mRNA (PMID 20971185)
- [the compound binds to Copper] which results in decreased expression of PTGER4 mRNA (PMID 20971185)
- [the compound binds to Copper] which results in increased expression of PTGR1 mRNA (PMID 20971185)
- [the compound binds to Copper] which results in decreased expression of PTGR2 mRNA (PMID 20971185)
- [the compound binds to Copper] which results in increased expression of PTHLH mRNA (PMID 20971185)
- [the compound binds to Copper] which results in decreased expression of PTMA mRNA (PMID 20971185)
- [the compound binds to Copper] which results in increased expression of PTPDC1 mRNA (PMID 20971185)
- [the compound binds to Copper] which results in decreased expression of PTPN3 mRNA (PMID 20971185)
- [the compound binds to Copper] which results in increased expression of PTPRB mRNA (PMID 20971185)
- [the compound binds to Copper] which results in increased expression of PTPRH mRNA (PMID 20971185)
- [the compound binds to Copper] which results in increased expression of PTPRM mRNA (PMID 20971185)
- [the compound binds to Copper] which results in increased expression of PTPRR mRNA (PMID 20971185)
- [the compound binds to Copper] which results in decreased expression of PTTG1 mRNA (PMID 20971185)
- [the compound binds to Copper] which results in increased expression of PTX3 mRNA (PMID 20971185)
- [the compound binds to Copper] which results in decreased expression of PWP2 mRNA (PMID 20971185)
- [the compound binds to Copper] which results in increased expression of PXDC1 mRNA (PMID 20971185)
- [the compound binds to Copper] which results in decreased expression of PYCR3 mRNA (PMID 20971185)
- [the compound binds to Copper] which results in increased expression of QKI mRNA (PMID 20971185)
- [the compound binds to Copper] which results in increased expression of QSOX1 mRNA (PMID 20971185)
- [the compound binds to Copper] which results in increased expression of RAB23 mRNA (PMID 20971185)
- [the compound binds to Copper] which results in increased expression of RAB39B mRNA (PMID 20971185)
- [the compound binds to Copper] which results in decreased expression of RABL6 mRNA (PMID 20971185)
- [the compound binds to Copper] which results in decreased expression of RACGAP1 mRNA (PMID 20971185)
- [the compound binds to Copper] which results in decreased expression of RAD51 mRNA (PMID 20971185)
- [the compound binds to Copper] which results in decreased expression of RAD51AP1 mRNA (PMID 20971185)
- [the compound binds to Copper] which results in decreased expression of RAD54B mRNA (PMID 20971185)
- [the compound binds to Copper] which results in decreased expression of RAD54L mRNA (PMID 20971185)
- [the compound binds to Copper] which results in increased expression of RADX mRNA (PMID 20971185)
- [the compound binds to Copper] which results in decreased expression of RAMP1 mRNA (PMID 20971185)
- [the compound binds to Copper] which results in decreased expression of RANBP1 mRNA (PMID 20971185)
- [the compound binds to Copper] which results in increased expression of RAPGEF2 mRNA (PMID 20971185)
- [the compound binds to Copper] which results in decreased expression of RAPGEF5 mRNA (PMID 20971185)
- [the compound binds to Copper] which results in increased expression of RAPH1 mRNA (PMID 20971185)
- [the compound binds to Copper] which results in increased expression of RASD1 mRNA (PMID 20971185)
- [the compound binds to Copper] which results in increased expression of RASSF6 mRNA (PMID 20971185)
- [the compound binds to Copper] which results in decreased expression of RAVER2 mRNA (PMID 20971185)
- [the compound binds to Copper] which results in increased expression of RB1CC1 mRNA (PMID 20971185)
- [the compound binds to Copper] which results in decreased expression of RBBP7 mRNA (PMID 20971185)
- [the compound binds to Copper] which results in decreased expression of RBBP9 mRNA (PMID 20971185)
- [the compound binds to Copper] which results in increased expression of RBCK1 mRNA (PMID 20971185)
- [the compound binds to Copper] which results in decreased expression of RBFA mRNA (PMID 20971185)
- [the compound binds to Copper] which results in decreased expression of RBL1 mRNA (PMID 20971185)
- [the compound binds to Copper] which results in decreased expression of RBM12 mRNA (PMID 20971185)
- [the compound binds to Copper] which results in decreased expression of RBM15B mRNA (PMID 20971185)
- [the compound binds to Copper] which results in increased expression of RBM24 mRNA (PMID 20971185)
- [the compound binds to Copper] which results in decreased expression of RBM8A mRNA (PMID 20971185)
- [the compound binds to Copper] which results in decreased expression of RECQL4 mRNA (PMID 20971185)
- [the compound binds to Copper] which results in decreased expression of REG4 mRNA (PMID 20971185)
- [the compound binds to Copper] which results in increased expression of RESF1 mRNA (PMID 20971185)
- [the compound binds to Copper] which results in decreased expression of RFC2 mRNA (PMID 20971185)
- [the compound binds to Copper] which results in decreased expression of RFC4 mRNA (PMID 20971185)
- [the compound binds to Copper] which results in decreased expression of RFC5 mRNA (PMID 20971185)
- [the compound binds to Copper] which results in increased expression of RFPL3S mRNA (PMID 20971185)
- [the compound binds to Copper] which results in decreased expression of RGS12 mRNA (PMID 20971185)
- [the compound binds to Copper] which results in decreased expression of RGS19 mRNA (PMID 20971185)
- [the compound binds to Copper] which results in increased expression of RGS7 mRNA (PMID 20971185)
- [the compound binds to Copper] which results in decreased expression of RHNO1 mRNA (PMID 20971185)
- [the compound binds to Copper] which results in increased expression of RHOB mRNA (PMID 20971185)
- [the compound binds to Copper] which results in decreased expression of RHOBTB1 mRNA (PMID 20971185)
- [the compound binds to Copper] which results in increased expression of RHOF mRNA (PMID 20971185)
- [the compound binds to Copper] which results in decreased expression of RILPL2 mRNA (PMID 20971185)
- [the compound binds to Copper] which results in increased expression of RIMKLA mRNA (PMID 20971185)
- [the compound binds to Copper] which results in decreased expression of RIOX1 mRNA (PMID 20971185)
- [the compound binds to Copper] which results in decreased expression of RIPPLY3 mRNA (PMID 20971185)
- [the compound binds to Copper] which results in increased expression of RIT1 mRNA (PMID 20971185)
- [the compound binds to Copper] which results in decreased expression of RITA1 mRNA (PMID 20971185)
- [the compound binds to Copper] which results in decreased expression of RMI2 mRNA (PMID 20971185)
- [the compound binds to Copper] which results in decreased expression of RNASEH2A mRNA (PMID 20971185)
- [the compound binds to Copper] which results in increased expression of RND1 mRNA (PMID 20971185)
- [the compound binds to Copper] which results in increased expression of RND3 mRNA (PMID 20971185)
- [the compound binds to Copper] which results in increased expression of RNF103 mRNA (PMID 20971185)
- [the compound binds to Copper] which results in decreased expression of RNF157 mRNA (PMID 20971185)
- [the compound binds to Copper] which results in increased expression of RPL37 mRNA (PMID 20971185)
- [the compound binds to Copper] which results in increased expression of RPS6KA2 mRNA (PMID 20971185)
- [the compound binds to Copper] which results in decreased expression of RPUSD3 mRNA (PMID 20971185)
- [the compound binds to Copper] which results in increased expression of RRAD mRNA (PMID 20971185)
- [the compound binds to Copper] which results in increased expression of RRAGC mRNA (PMID 20971185)
- [the compound binds to Copper] which results in increased expression of RRAGD mRNA (PMID 20971185)
- [the compound binds to Copper] which results in decreased expression of RRM1 mRNA (PMID 20971185)
- [the compound binds to Copper] which results in decreased expression of RRM2 mRNA (PMID 20971185)
- [the compound binds to Copper] which results in decreased expression of RRP7A mRNA (PMID 20971185)
- [the compound binds to Copper] which results in increased expression of RSRP1 mRNA (PMID 20971185)
- [the compound binds to Copper] which results in increased expression of RTCA mRNA (PMID 20971185)
- [the compound binds to Copper] which results in decreased expression of RTKN mRNA (PMID 20971185)
- [the compound binds to Copper] which results in increased expression of RTN4 mRNA (PMID 20971185)
- [the compound binds to Copper] which results in decreased expression of RTN4IP1 mRNA (PMID 20971185)
- [the compound binds to Copper] which results in increased expression of RUFY3 mRNA (PMID 20971185)
- [the compound binds to Copper] which results in increased expression of RUSC2 mRNA (PMID 20971185)
- [the compound binds to Copper] which results in decreased expression of RUVBL1 mRNA (PMID 20971185)
- [the compound binds to Copper] which results in decreased expression of RUVBL2 mRNA (PMID 20971185)
- [the compound binds to Copper] which results in increased expression of RYBP mRNA (PMID 20971185)
- [the compound binds to Copper] which results in increased expression of S100P mRNA (PMID 20971185)
- [the compound binds to Copper] which results in decreased expression of SAC3D1 mRNA (PMID 20971185)
- [the compound binds to Copper] which results in decreased expression of SAPCD2 mRNA (PMID 20971185)
- [the compound binds to Copper] which results in increased expression of SAT1 mRNA (PMID 20971185)
- [the compound binds to Copper] which results in increased expression of SCAF11 mRNA (PMID 20971185)
- [the compound binds to Copper] which results in decreased expression of SCARA3 mRNA (PMID 20971185)
- [the compound binds to Copper] which results in decreased expression of SCARB1 mRNA (PMID 20971185)
- [the compound binds to Copper] which results in decreased expression of SCD mRNA (PMID 20971185)
- [the compound binds to Copper] which results in decreased expression of SCD5 mRNA (PMID 20971185)
- [the compound binds to Copper] which results in increased expression of SCEL mRNA (PMID 20971185)
- [the compound binds to Copper] which results in decreased expression of SCFD2 mRNA (PMID 20971185)
- [the compound binds to Copper] which results in increased expression of SCG5 mRNA (PMID 20971185)
- [the compound binds to Copper] which results in decreased expression of SCIN mRNA (PMID 20971185)
- [the compound binds to Copper] which results in increased expression of SCN8A mRNA (PMID 20971185)
- [the compound binds to Copper] which results in decreased expression of SCRN2 mRNA (PMID 20971185)
- [the compound binds to Copper] which results in increased expression of SCYL2 mRNA (PMID 20971185)
- [the compound binds to Copper] which results in decreased expression of SDC1 mRNA (PMID 20971185)
- [the compound binds to Copper] which results in decreased expression of SDCCAG8 mRNA (PMID 20971185)
- [the compound binds to Copper] which results in decreased expression of SDHA mRNA (PMID 20971185)
- [the compound binds to Copper] which results in increased expression of SEC11C mRNA (PMID 20971185)
- [the compound binds to Copper] which results in increased expression of SEC24D mRNA (PMID 20971185)
- [the compound binds to Copper] which results in decreased expression of SEC62 mRNA (PMID 20971185)
- [the compound binds to Copper] which results in increased expression of SEL1L mRNA (PMID 20971185)
- [the compound binds to Copper] which results in increased expression of SEL1L3 mRNA (PMID 20971185)
- [the compound binds to Copper] which results in increased expression of SELENOK mRNA (PMID 20971185)
- [the compound binds to Copper] which results in increased expression of SEMA4D mRNA (PMID 20971185)
- [the compound binds to Copper] which results in decreased expression of SEPHS1 mRNA (PMID 20971185)
- [the compound binds to Copper] which results in decreased expression of SEPTIN11 mRNA (PMID 20971185)
- [the compound binds to Copper] which results in decreased expression of SEPTIN6 mRNA (PMID 20971185)
- [the compound binds to Copper] which results in decreased expression of SEPTIN8 mRNA (PMID 20971185)
- [the compound binds to Copper] which results in increased expression of SERPINB2 mRNA (PMID 20971185)
- [the compound binds to Copper] which results in increased expression of SERPINB8 mRNA (PMID 20971185)
- [the compound binds to Copper] which results in increased expression of SERPINE1 mRNA (PMID 20971185)
- [the compound binds to Copper] which results in increased expression of SERPINH1 mRNA (PMID 20971185)
- [the compound binds to Copper] which results in increased expression of SERTAD1 mRNA (PMID 20971185)
- [the compound binds to Copper] which results in increased expression of SESN2 mRNA (PMID 20971185)
- [the compound binds to Copper] which results in decreased expression of SFXN1 mRNA (PMID 20971185)
- [the compound binds to Copper] which results in decreased expression of SFXN4 mRNA (PMID 20971185)
- [the compound binds to Copper] which results in increased expression of SGTB mRNA (PMID 20971185)
- [the compound binds to Copper] which results in increased expression of SH3BGR mRNA (PMID 20971185)
- [the compound binds to Copper] which results in increased expression of SHANK2 mRNA (PMID 20971185)
- [the compound binds to Copper] which results in decreased expression of SHISA3 mRNA (PMID 20971185)
- [the compound binds to Copper] which results in decreased expression of SHMT1 mRNA (PMID 20971185)
- [the compound binds to Copper] which results in increased expression of SHOC1 mRNA (PMID 20971185)
- [the compound binds to Copper] which results in decreased expression of SIDT1 mRNA (PMID 20971185)
- [the compound binds to Copper] which results in decreased expression of SIMC1 mRNA (PMID 20971185)
- [the compound binds to Copper] which results in decreased expression of SIX1 mRNA (PMID 20971185)
- [the compound binds to Copper] which results in decreased expression of SIX2 mRNA (PMID 20971185)
- [the compound binds to Copper] which results in decreased expression of SKA2 mRNA (PMID 20971185)
- [the compound binds to Copper] which results in increased expression of SKIL mRNA (PMID 20971185)
- [the compound binds to Copper] which results in decreased expression of SKP2 mRNA (PMID 20971185)
- [the compound binds to Copper] which results in decreased expression of SLAIN1 mRNA (PMID 20971185)
- [the compound binds to Copper] which results in decreased expression of SLC10A4 mRNA (PMID 20971185)
- [the compound binds to Copper] which results in increased expression of SLC12A6 mRNA (PMID 20971185)
- [the compound binds to Copper] which results in decreased expression of SLC16A10 mRNA (PMID 20971185)
- [the compound binds to Copper] which results in decreased expression of SLC16A14 mRNA (PMID 20971185)

Compound: NSC 689534 (MeSH C558013)
